Organism: Homo sapiens
Category: Metabolite Pathway / Drug Metabolism

Summary
Levomethadyl Acetate (also known as levacetylmethadol or levo-α-acetylmethadol) (LAAM), is a synthetic opioid structurally similar to methadone. It is an opioid agonist that has been used as an analgesic and to treat opioid dependence. Levomethadyl Acetate is metabolized by cytochrome P450 3A4 in two N-demethylation reactions to nor-levomethadyl acetate (nor-LAAM) and subsequently to dinor-levomethadyl acetate (dinor-LAAM).

Proteins
Cytochrome P450 3A7 (CYP3A7, P24462)

Metabolites
Formaldehyde; Levomethadyl Acetate; NAD; NADH; Oxygen; Water; dinor-Levomethadyl acetate; nor-Levomethadyl acetate

Steps
1. Levomethadyl Acetate + NADH + Oxygen => Water + nor-Levomethadyl acetate + Formaldehyde + NAD; catalyst: Cytochrome P450 3A7 (CYP3A7); EC 1.14.14.1; in Endoplasmic Reticulum Membrane
2. NADH + Oxygen + nor-Levomethadyl acetate => Water + dinor-Levomethadyl acetate + Formaldehyde + NAD; catalyst: Cytochrome P450 3A7 (CYP3A7); EC 1.14.14.1; in Endoplasmic Reticulum Membrane

References
PMID 11504799, PMID 2722762, PMID 11137287, PMID 11266076

Pathway: Levomethadyl Acetate Metabolism Pathway (SMP0000638, PW000614)